Organism: Homo sapiens
Source: OmniPath curated lncRNA targets

Targets, direction not stated (1):
- PCNA (proliferating cell nuclear antigen): ncRDeathDB; PMID 17932748

lncRNA: htr2a-as1 (HTR2A antisense RNA 1)
